Text mining of the figure suggests these Homo sapiens genes: IL16, INSR, SHBG, IGFBP1, IGF1

Caption: Interactions of oxidative stress, inflammation, insulin resistance, and hyperandrogenemia are described briefly in the figure, which are all involved in polycystic ovary syndrome physiopathology. Oxidative stress seems to induce cancer through genetic variation and cell signaling pathway. FFA, free fatty acid; ROS, reactive oxygen species; NF-κB, nuclear factor kappa B; AP-1, activator protein-1; HIF-1, hypoxia-induced factor-1; TNF-α, tumor necrosis factor-α; Nox, nicotinamide adenine dinucleotide phosphate oxidase system; IL, interleukin; JNK, c-Jun N-terminal kinase; InsR, insulin receptor; IRS, insulin receptor substrate; Tyr Phos, tyrosine phosphorylation; Ser Phos, serine phosphorylation; PI3K, phosphatidyl inositol 3-kinase; Akt, protein kinase B; GLUT4, glucose transporter-4; GnRH, gonadotropin-releasing hormone; LH, luteinizing hormone; SHBG, sex hormone-binding globulin; IGFBP-1, insulin growth factor binding protein; IGF-1, insulin growth factor-1.
Paper: Roles of Oxidative Stress in Polycystic Ovary Syndrome and Cancers. Tao Zuo, et al. Oxid Med Cell Longev. 2016;2016:8589318. PMC4684888, Figure 1
Pathway figure: Interactions of oxidative stress, inflammation, insulin resistance, and hyperandrogenemia are described briefly in the figure, which are all involved in polycystic ovary syndrome physiopathology
